Organism: Homo sapiens

Regulation collected from pathway and interaction resources:
ATM (Serine-protein kinase ATM) acts on [this gene product] [SPIKE; PMID 17525332]
Signalling regulators without a cited paper, each inhibits [this gene product]: TINAGL1 [Wang]
AR (Androgen receptor) regulates transcription of [this gene product] [HTRIdb; PMID 20610535]
E2F1 (Transcription factor E2F1) induces transcription of [this gene product] [ExTRI, NTNU.Curated, SIGNOR, TRRUST, DoRothEA confidence D; PMID 15064745]
FOXP3 (Forkhead box protein P3) regulates transcription of [this gene product] [HTRIdb; PMID 20554955]
TP53 (Cellular tumor antigen p53) represses transcription of [this gene product] [SIGNOR; PMID 15064745]
Binding partners, no direction known: ABL1 [DOMINO, SPIKE; PMID 17474147]; CTLA4 [HINT, IntAct; PMID 26206937, 33961781]; FYN [DOMINO, SPIKE; PMID 17474147]

Intercellular roles and location: intracellular, plasma membrane, transmembrane

Target: LRBA
Identifier: P50851
Protein name: Lipopolysaccharide-responsive and beige-like anchor protein